Tetrahydrofolate interconversion in Brucella suis biovar 1 (strain 1330)

Class: One-carbon metabolism

Member: Bifunctional protein FolD, gene folD (BRA0781), UniProt Q8FVP6, EC 1.5.1.5, 3.5.4.9
  (6R)-5,10-methylene-5,6,7,8-tetrahydrofolate + NADP(+) = (6R)-5,10-methenyltetrahydrofolate + NADPH [RHEA:22812]
  (6R)-5,10-methenyltetrahydrofolate + H2O = (6R)-10-formyltetrahydrofolate + H(+) [RHEA:23700]
  Function: Catalyzes the oxidation of 5,10-methylenetetrahydrofolate to 5,10-methenyltetrahydrofolate and then the hydrolysis of 5,10-methenyltetrahydrofolate to 10-formyltetrahydrofolate.
  Evidence for the pathway: by sequence model
Member: Serine hydroxymethyltransferase, gene glyA (BS1330_I0761), UniProt Q8G1F1, EC 2.1.2.1
  (6R)-5,10-methylene-5,6,7,8-tetrahydrofolate + glycine + H2O = (6S)-5,6,7,8-tetrahydrofolate + L-serine [RHEA:15481]
  Cofactors: pyridoxal 5'-phosphate
  Location: Cytoplasm
  Evidence for the pathway: by sequence model
